Pathway figure: Hh activation (left panel) and inhibition (right panel) signaling pathways [45]
Paper: Pharmacological modulation of stem cells signaling pathway for therapeutic applications. Sulaiman Mohammed Alnasser, et al. Stem Cell Res Ther. 2025;16(NA). PMC12210473, F4

Caption: Hh activation (left panel) and inhibition (right panel) signaling pathways [45]. Binding of Hh ligands, SHh, IHh, or DHh to PTCH at the cell surface causes PTCH to exit the primary cilium, thereby relieving its inhibition of SMO. Activated SMO enters the cilium and initiates a signaling cascade that converts Gli transcription factors into their active forms. These activated Gli proteins translocate to the nucleus, promoting the expression of Hh target genes. (B) In the absence of Hh ligands, PTCH remains localized in the primary cilium and inhibits SMO, blocking downstream signaling. Gli transcription factors are maintained in their repressor forms, preventing Hh target gene expression. Figure created with icons from biorender.com
